Nsp9_protein_stable (SBML model, repository COVID-19-Causal-Reasoning/CovidPathways) (part 1 of 2)

Organism: Homo sapiens


Species
- Nuclear Pore comp_complex: symbol csa21; levels 0-1
- MIBcomp_complex: symbol csa50; levels 0-1
- COPS_complex_nucleus: symbol csa41; levels 0-1
- lipidcomp_complex: symbol csa74; levels 0-1
- SAdComp_complex: symbol csa53; levels 0-1
- Nuclear Pore_complex: symbol csa10; levels 0-1
- EXOCcomp_complex: symbol csa105; levels 0-1
- gtf2f2comp_complex: symbol csa16; levels 0-1
- EDN1-homo_complex_cytoplasm: symbol csa45; levels 0-1
- mibcomp_complex: symbol csa28; levels 0-1
- znfcomp_complex: symbol csa27; levels 0-1
- Nsp7812_complex_cytoplasm: symbol csa63; levels 0-1
- Nsp7812_complex_cytoplasm: symbol csa64; levels 0-1
- nup1_complex: symbol csa30; levels 0-1
- nup2_complex: symbol csa31; levels 0-1
- EDN1-homo_complex_nucleus: symbol csa37; levels 0-1
- NEKs_complex: symbol csa34; levels 0-1
- gtfrnapoly_complex: symbol csa13; levels 0-1
- EDN1-homo_complex_ER: symbol csa44; levels 0-1
- EDN1-homo_complex_nucleus: symbol csa36; levels 0-1
- eifcomp_complex: symbol csa25; levels 0-1
- COPS_complex_nucleus: symbol csa40; levels 0-1
- EDN1-homo_complex_nucleus: symbol csa42; levels 0-1
- EDN1-homo_complex_nucleus: symbol csa43; levels 0-1
- EDN1-homo_complex_ER: symbol csa39; levels 0-1
- TAT-HIV_complex: symbol csa33; levels 0-1
- dcafcomp_complex: symbol csa26; levels 0-1
- SPARTcomp_complex: symbol csa46; levels 0-1
- pathogen_complex: symbol csa85; levels 0-1
- HCTcomp_complex: symbol csa79; levels 0-1
- FOCADcomp_complex: symbol csa104; levels 0-1
- spartcomp_complex: symbol csa24; levels 0-1
- RNArecognition_complex: symbol csa84; levels 0-1
- mat2bcomp_complex: symbol csa15; levels 0-1
- SAdComp2_complex: symbol csa55; levels 0-1
- PTGScomp_complex: symbol csa54; levels 0-1
- RHOA7comp_complex: symbol csa100; levels 0-1
- MAT_complex: symbol csa47; levels 0-1
- NEC1_complex: symbol csa49; levels 0-1
- AIFMFlaComp_complex: symbol csa58; levels 0-1
- EDNRASitaComp_complex: symbol csa59; levels 0-1
- EDNRAmbComp_complex: symbol csa60; levels 0-1
- EDNRAcetComp_complex: symbol csa62; levels 0-1
- EDNRMacComp_complex: symbol csa61; levels 0-1
- SPcomp_complex: symbol csa109; levels 0-1
- MYCBPcomp_complex: symbol csa73; levels 0-1
- SBNOcomp_complex: symbol csa65; levels 0-1
- s389_complex: symbol csa66; levels 0-1
- ADPcomp_complex: symbol csa67; levels 0-1
- dcafznf_complex: symbol csa29; levels 0-1
- RBMcomp_complex: symbol csa70; levels 0-1
- ZNFcomp_complex: symbol csa68; levels 0-1
- LARPcomp_complex: symbol csa71; levels 0-1
- SRP54comp_complex: symbol csa117; levels 0-1
- ZC3H7Acomp_complex: symbol csa72; levels 0-1
- SCARB1_complex: symbol csa75; levels 0-1
- CA12comp_complex: symbol csa76; levels 0-1
- ZonisamideComp_complex: symbol csa77; levels 0-1
- EAcomp_complex: symbol csa78; levels 0-1
- HFTcomp_complex: symbol csa80; levels 0-1
- BZcomp_complex: symbol csa81; levels 0-1
- AP2A2comp_complex: symbol csa122; levels 0-1
- NspComp_complex: symbol csa12; levels 0-1
- NADHcomp_complex: symbol csa87; levels 0-1
- CYB5R3comp_complex: symbol csa86; levels 0-1
- FADcomp_complex: symbol csa88; levels 0-1
- COMT_complex: symbol csa91; levels 0-1
- GDPcomp_complex: symbol csa90; levels 0-1
- RALAcomp_complex: symbol csa89; levels 0-1
- TCcomp_complex: symbol csa92; levels 0-1
- NCcomp_complex: symbol csa93; levels 0-1
- DCcomp_complex: symbol csa94; levels 0-1
- ACcomp_complex: symbol csa95; levels 0-1
- DNCcomp_complex: symbol csa96; levels 0-1
- MCcomp_complex: symbol csa97; levels 0-1
- RAB7comp_complex: symbol csa98; levels 0-1
- RGcomp_complex_cytoplasm: symbol csa99; levels 0-1
- SScomp_complex: symbol csa128; levels 0-1
- RGcomp_complex_cytoplasm: symbol csa101; levels 0-1
- nek9comp_complex: symbol csa18; levels 0-1
- MPHOSPHcomp_complex: symbol csa102; levels 0-1
- ACSLcomp_complex: symbol csa82; levels 0-1
- IMercomp_complex: symbol csa125; levels 0-1
- MRPScomp_complex: symbol csa106; levels 0-1
- IRcomp_complex: symbol csa126; levels 0-1
- SEPSECScomp_complex: symbol csa108; levels 0-1
- NOL10comp_complex: symbol csa110; levels 0-1
- SRP72comp_complex: symbol csa111; levels 0-1
- NLcomp_complex: symbol csa113; levels 0-1
- SIRT5comp_complex: symbol csa127; levels 0-1
- AATFcomp_complex: symbol csa107; levels 0-1
- INPDH2comp_complex: symbol csa123; levels 0-1
- DDX10comp_complex: symbol csa116; levels 0-1
- TCFcomp_complex: symbol csa69; levels 0-1
- ERGIC1comp_complex: symbol csa119; levels 0-1
- GFERcomp_complex: symbol csa120; levels 0-1
- FGCOMP_complex: symbol csa121; levels 0-1
- AP2M1comp_complex: symbol csa118; levels 0-1
- IMcomp_complex: symbol csa124; levels 0-1
- NGDNcomp_complex: symbol csa114; levels 0-1
- CCDCcomp_complex: symbol csa103; levels 0-1
- MEPCEcomp_complex: symbol csa115; levels 0-1
- homodimer_complex: symbol csa83; levels 0-1
- NARS2comp_complex: symbol csa112; levels 0-1
- ZNF250comp_complex: symbol csa129; levels 0-1
- PEG10comp_complex: symbol csa130; levels 0-1
- Nsp9_cytoplasm: symbol a7c94; levels 0-1; fixed; UniProt P0DTD1 rep
- MAT2B: symbol sa962; levels 0-1; fixed; UniProt Q9NZL9 MAT2B
- ZNF503: symbol sa964; levels 0-1; fixed; UniProt Q96F45 ZNF503
- SPART: symbol sa970; levels 0-1; fixed; UniProt Q8N0X7 SPART
- MIB1: symbol sa977; levels 0-1; fixed; UniProt Q86YT6 MIB1
- NEK9: symbol sa979; levels 0-1; fixed; UniProt Q8TD19 NEK9
- GTF2F2: symbol sa981; levels 0-1; fixed; UniProt P13984 GTF2F2
- DCAF7: symbol sa983; levels 0-1; fixed; UniProt P61962 DCAF7
- EIF4H: symbol sa985; levels 0-1; fixed; UniProt Q15056 EIF4H
- POLR2A: symbol sa1000; levels 0-1; fixed; UniProt P30876 POLR2B
- EDN1_nucleus: symbol sa1003; levels 0-1; UniProt P05305 EDN1
- EDN1_rna: symbol sa1006; levels 0-1; GeneID 1906
- NUP62: symbol sa1042; levels 0-1; fixed; UniProt P37198 NUP62
- NUP54: symbol sa1043; levels 0-1; fixed; UniProt Q7Z3B4 NUP54
- NUP58: symbol sa1044; levels 0-1; fixed; UniProt Q9BVL2 NUP58
- NUP214: symbol sa1045; levels 0-1; fixed; UniProt P35658 NUP214
- NUP88: symbol sa1046; levels 0-1; fixed; UniProt Q99567 NUP88
- POLR2B: symbol sa1055; levels 0-1; fixed; UniProt P30876 POLR2B
- POLR2E: symbol sa1056; levels 0-1; fixed; UniProt P19388 POLR2E
- POLR2G: symbol sa1057; levels 0-1; fixed; UniProt P62487 POLR2G
- GTF2B: symbol sa1058; levels 0-1; fixed; UniProt Q00403 GTF2B
- TAT: symbol sa1063; levels 0-1; fixed; UniProt A6MI22
- NEK6: symbol sa1066; levels 0-1; fixed; UniProt Q9HC98 NEK6
- NEK7: symbol sa1067; levels 0-1; fixed; UniProt Q8TDX7 NEK7
- AIFM1: symbol sa1071; levels 0-1; fixed; UniProt O95831 AIFM1
- EDN1_nucleus: symbol sa1074; levels 0-1; UniProt P05305 EDN1
- BAG6: symbol sa1077; levels 0-1; fixed; UniProt P46379 BAG6
- Vpr: symbol sa1085; levels 0-1; fixed; UniProt I2A5W5
- COPS6: symbol sa1086; levels 0-1; fixed; UniProt Q7L5N1 COPS6
- COPS5: symbol sa1087; levels 0-1; fixed; UniProt Q92905 COPS5
- COPS7A: symbol sa1088; levels 0-1; fixed; UniProt Q9UBW8 COPS7A
- COPS4: symbol sa1089; levels 0-1; fixed; UniProt Q9UBW8 COPS7A
- COPS2: symbol sa1090; levels 0-1; fixed; UniProt P61201 COPS2
- COPS8: symbol sa1091; levels 0-1; fixed; UniProt Q99627 COPS8
- UBQLN4: symbol sa1108; levels 0-1; fixed; UniProt Q9NRR5 UBQLN4
- EDNRA: symbol sa1116; levels 0-1; fixed; UniProt P25101 EDNRA
- Nsp8: symbol sa997; levels 0-1; fixed; UniProt P0DTD1 rep
- MAT2A: symbol sa1122; levels 0-1; fixed; UniProt P31153 MAT2A
- MAT1A: symbol sa1123; levels 0-1; fixed; UniProt Q00266 MAT1A
- DLL1: symbol sa1135; levels 0-1; fixed; UniProt O00548 DLL1
- S-Adenosylmethionine_drug: symbol sa1146; levels 0-1; fixed; PubChem 34755
- PTGS2: symbol sa1153; levels 0-1; fixed
- Nsp7_cytoplasm: symbol sa1183; levels 0-1; fixed; UniProt P0DTD1 rep
- Nsp12: symbol sa1184; levels 0-1; fixed; UniProt P0DTD1 rep
- remdesivir _drug: symbol sa1188; levels 0-1; fixed; PubChem 121304016
- RdRpassembled_rna: symbol sa1189; levels 0-1; fixed; GeneID 8673700
- SBNO1: symbol sa1195; levels 0-1; fixed; UniProt A3KN83 SBNO1
- BCKDK: symbol sa1198; levels 0-1; fixed; UniProt O14874 BCKDK
- ADP_simple_molecule: symbol sa1201; levels 0-1; fixed; PubChem 6022
- ZNF318: symbol sa1204; levels 0-1; fixed; UniProt Q5VUA4 ZNF318
- TCF12: symbol sa1207; levels 0-1; fixed; UniProt Q99081 TCF12
- RBM41: symbol sa1210; levels 0-1; fixed; UniProt Q96IZ5 RBM41
- LARP4B : symbol sa1213; levels 0-1; fixed; UniProt Q92615 LARP4B
- ZC3H7A : symbol sa1216; levels 0-1; fixed; UniProt Q8IWR0 ZC3H7A
- MYCBP2: symbol sa1219; levels 0-1; fixed; UniProt O75592 MYCBP2
- Phosphatidyl serine_simple_molecule: symbol sa1222; levels 0-1; fixed; PubChem 6323481
- SCARB1: symbol sa1225; levels 0-1; fixed; UniProt Q8WTV0 SCARB1
- CA12: symbol sa1228; levels 0-1; fixed; UniProt O43570 CA12
- Hydrochlorothiazide_drug: symbol sa1237; levels 0-1; fixed; PubChem 3639
- Benzthiazide_drug: symbol sa1244; levels 0-1; fixed; PubChem 2343
- ACSL3: symbol sa1247; levels 0-1; fixed
- ssRNAoligo_rna: symbol sa1253; levels 0-1; fixed
- Nsp10_cytoplasm: symbol sa1257; levels 0-1; fixed; UniProt P0DTD1 rep
- CYB5R3: symbol sa1260; levels 0-1; fixed; UniProt P00387 CYB5R3
- NADH_simple_molecule: symbol sa1264; levels 0-1; fixed; PubChem 439153
- FAD_simple_molecule_Mitochondrion: symbol sa1269; levels 0-1; fixed; PubChem 643975
- RALA: symbol sa1270; levels 0-1; fixed; UniProt P11233 RALA
- GDP_simple_molecule: symbol sa1274; levels 0-1; fixed; PubChem 135398619
- COMT: symbol sa1277; levels 0-1; fixed; UniProt P21964 COMT
- RAB7A: symbol sa1300; levels 0-1; fixed; UniProt P51149 RAB7A
- RHOA: symbol sa1305; levels 0-1; fixed; UniProt P61586 RHOA
- MPHOSPH10: symbol sa1312; levels 0-1; fixed; UniProt O00566 MPHOSPH10
- CCDC86: symbol sa1315; levels 0-1; fixed; UniProt Q9H6F5 CCDC86
- FOCAD: symbol sa1318; levels 0-1; fixed; UniProt Q5VW36 FOCAD
- EXOSC2: symbol sa1322; levels 0-1; fixed; UniProt Q13868 EXOSC2
- MRPS5: symbol sa1325; levels 0-1; fixed
- MRPS2: symbol sa1328; levels 0-1; fixed; UniProt Q9Y399 MRPS2
- AATF: symbol sa1330; levels 0-1; fixed; UniProt Q9NY61 AATF
- EXOSC3: symbol sa1333; levels 0-1; fixed; UniProt Q9NQT5 EXOSC3
- EXOSC5: symbol sa1335; levels 0-1; fixed; UniProt Q9NQT4 EXOSC5
- SEPSECS: symbol sa1337; levels 0-1; fixed; UniProt Q9HD40 SEPSECS
- Pyridoxal phosphate_simple_molecule: symbol sa1340; levels 0-1; fixed; PubChem 1051
- NOL10: symbol sa1343; levels 0-1; fixed; UniProt Q9BSC4 NOL10
- SRP72: symbol sa1346; levels 0-1; fixed; UniProt O76094 SRP72
- NARS2: symbol sa1349; levels 0-1; fixed; UniProt Q96I59 NARS2
- L-Asparagine_simple_molecule: symbol sa1353; levels 0-1; fixed; PubChem 6267
- EXOSC8: symbol sa1356; levels 0-1; fixed; UniProt Q96B26 EXOSC8
- NGDN: symbol sa1358; levels 0-1; fixed; UniProt Q8NEJ9 NGDN
- MEPCE: symbol sa1361; levels 0-1; fixed; UniProt Q7L2J0 MEPCE
- LARP7: symbol sa1364; levels 0-1; fixed; UniProt Q4G0J3 LARP7
- DDX10: symbol sa1366; levels 0-1; fixed; UniProt Q13206 DDX10
- SRP54: symbol sa1369; levels 0-1; fixed; UniProt P61011 SRP54
- SRP19: symbol sa1372; levels 0-1; fixed; UniProt P09132 SRP19
- Nsp16: symbol sa1374; levels 0-1; fixed; UniProt P0C6X7 rep
- NEMF: symbol sa1376; levels 0-1; fixed; UniProt O60524 NEMF
- Nsp14_cytoplasm: symbol sa1378; levels 0-1; fixed; UniProt P0C6X7 rep
- AP2M1: symbol sa1380; levels 0-1; fixed; UniProt Q96CW1 AP2M1
- ERGIC1: symbol sa1383; levels 0-1; fixed; UniProt Q969X5 ERGIC1
- GFER: symbol sa1386; levels 0-1; fixed; UniProt P55789 GFER
- FAD_simple_molecule_Mitochondrion: symbol sa1389; levels 0-1; fixed; PubChem 643975
- AP2A2: symbol sa1392; levels 0-1; fixed; UniProt O94973 AP2A2
- IMPDH2: symbol sa1395; levels 0-1; fixed; UniProt P12268 IMPDH2
- Mycophenolic acid_drug: symbol sa1398; levels 0-1; fixed; PubChem 446541
- Mercaptopurine_drug: symbol sa1402; levels 0-1; fixed; PubChem 667490
- Ribavirin_drug: symbol sa1405; levels 0-1; fixed; PubChem 37542
- SIRT5: symbol sa1408; levels 0-1; fixed; UniProt Q9NXA8 SIRT5
- Suramin_drug: symbol sa1412; levels 0-1; fixed; PubChem 5361
- ZNF250: symbol sa1415; levels 0-1; fixed; UniProt P15622 ZNF250
- PEG10: symbol sa1418; levels 0-1; fixed; UniProt Q86TG7 PEG10
- Nsp7_cytoplasm: symbol sa1421; levels 0-1; fixed; UniProt P0DTD1 rep
- Nsp10_cytoplasm: symbol sa1422; levels 0-1; fixed; UniProt P0DTD1 rep
- Nsp9_cytoplasm: symbol sa1423; levels 0-1; fixed; UniProt P0DTD1 rep
- Nsp9_nucleus: symbol sa1424; levels 0-1; fixed; UniProt P0DTD1 rep
- Nsp14_nucleus: symbol sa1426; levels 0-1; fixed; UniProt P0C6X7 rep
- Nsp9_cytoplasm: symbol sa1428; levels 0-1; fixed; UniProt P0DTD1 rep
- Nsp10_nucleus: symbol sa1429; levels 0-1; fixed; UniProt P0DTD1 rep
- Nsp7_cytoplasm: symbol sa1430; levels 0-1; fixed; UniProt P0DTD1 rep
- favipiravir_drug: symbol sa1435; levels 0-1; fixed; PubChem 492405

Logical rules
- Nuclear Pore comp_complex: level 1 if sa1423 = 1 and csa10 = 1; otherwise 0
   inputs: Nsp9_cytoplasm (sa1423) (activates), Nuclear Pore_complex (activates)
   PMID 32353859
   PMID:32353859
- MIBcomp_complex: level 1 if sa977 = 1 and sa1135 = 1; otherwise 0
   inputs: MIB1 (activates), DLL1 (activates)
   PMID 21985982
   PMID:21985982, 27510968
- COPS_complex_nucleus (csa41): level 1 if sa1085 = 1 and csa40 = 1; otherwise 0
   inputs: Vpr (activates), COPS_complex_nucleus (csa40) (activates)
   PMID 22190034, PMID 12237292
   PMID:22190034, 12237292
- lipidcomp_complex: level 1 if sa1225 = 1 and sa1222 = 1; otherwise 0
   inputs: SCARB1 (activates), Phosphatidyl serine_simple_molecule (activates)
   PMID 16530182, PMID 16371234, PMID 15791597, PMID 15541376, PMID 14594995
   Pubmed:16530182 Pubmed:16371234 Pubmed:15791597 Pubmed:15541376 Pubmed:14594995
- SAdComp_complex: level 1 if sa1123 = 1 and sa1146 = 1; otherwise 0
   inputs: MAT1A (activates), S-Adenosylmethionine_drug (activates)
   PMID 12631701, PMID 12060674, PMID 11301045, PMID 12660248
   PMID:12631701, 12660248, 12060674, 11301045
- Nuclear Pore_complex: level 1 if csa31 = 1 and csa30 = 1; otherwise 0
   inputs: nup2_complex (activates), nup1_complex (activates)
   PMID 32353859
   PMID:32353859
- EXOCcomp_complex: level 1 if sa1322 = 1 and sa997 = 1 and sa1333 = 1 and sa1335 = 1 and sa1356 = 1; otherwise 0
   inputs: EXOSC2 (activates), Nsp8 (activates), EXOSC3 (activates), EXOSC5 (activates), EXOSC8 (activates)
   PMID 32353859
   Pubmed:32353859
- gtf2f2comp_complex: level 1 if sa1424 = 1 and sa981 = 1; otherwise 0
   inputs: Nsp9_nucleus (activates), GTF2F2 (activates)
   PMID 32353859
   PMID:32353859
- EDN1-homo_complex_cytoplasm: level 1 if sa1116 = 1; otherwise 0
   inputs: EDNRA (activates)
   PMID 7509919
   PMID:7509919
- mibcomp_complex: level 1 if sa1428 = 1 and sa977 = 1; otherwise 0
   inputs: Nsp9_cytoplasm (sa1428) (activates), MIB1 (activates)
   PMID 32353859
   PMID:32353859
- znfcomp_complex: level 1 if sa1424 = 1 and sa964 = 1; otherwise 0
   inputs: Nsp9_nucleus (activates), ZNF503 (activates)
   PMID 32353859
   PMID:32353859
- Nsp7812_complex_cytoplasm (csa63): level 1 if sa997 = 1 and sa1183 = 1 and sa1184 = 1; otherwise 0
   inputs: Nsp8 (activates), Nsp7_cytoplasm (sa1183) (activates), Nsp12 (activates)
   doi: 10.1101/2020.03.16.993386 doi: 10.1101/2020.03.31.019216
- Nsp7812_complex_cytoplasm (csa64): level 1 if (sa1188 = 1 or sa1435 = 1) and csa63 = 1 and sa1189 = 1; otherwise 0
   inputs: Nsp7812_complex_cytoplasm (csa63) (activates), RdRpassembled_rna (activates), remdesivir _drug (activates), favipiravir_drug (activates)
   PMID 32405421
   DOI: 10.1126/science.abc1560
- nup1_complex: level 1 if sa1043 = 1 and sa1044 = 1 and sa1042 = 1; otherwise 0
   inputs: NUP54 (activates), NUP58 (activates), NUP62 (activates)
   PMID 12196509
   PMID:12196509
- nup2_complex: level 1 if sa1045 = 1 and sa1046 = 1; otherwise 0
   inputs: NUP214 (activates), NUP88 (activates)
   PMID 9049309
   PMID:9049309
- EDN1-homo_complex_nucleus (csa37): level 1 if sa1077 = 1 and csa36 = 1; otherwise 0
   inputs: BAG6 (activates), EDN1-homo_complex_nucleus (csa36) (activates)
   PMID 16169070
   PMID:16169070
- NEKs_complex: level 1 if sa979 = 1 and sa1067 = 1 and sa1066 = 1; otherwise 0
   inputs: NEK9 (activates), NEK7 (activates), NEK6 (activates)
   PMID 28514442, PMID 26186194, PMID 20873783, PMID 17353931, PMID 12840024, PMID 12101123
   [NEK6] PMID:28514442, 26186194, 20873783, 17353931, 12840024, 12101123 [NEK7] PMID: 12101123, 20562859, 12840024
- gtfrnapoly_complex: level 1 if sa981 = 1 and sa1058 = 1 and sa1000 = 1 and sa1055 = 1 and sa1056 = 1 and sa1057 = 1; otherwise 0
   inputs: GTF2F2 (activates), GTF2B (activates), POLR2A (activates), POLR2B (activates), POLR2E (activates), POLR2G (activates)
   PMID 26344197, PMID 16878124, PMID 8662660, PMID 17643375, PMID 3860504, PMID 11278533
   [GTF2B] PMID:26344197, 16878124, 8662660 [POLR2A] PMID:26344197, 17643375, 3860504 [POLR2B] PMID:26344197, 17643375 [POLR2E] PMID:26344197, 11278533 [POLR2G] PMID:26496610, 17643375
- EDN1-homo_complex_ER (csa44): level 1 if csa43 = 1; otherwise 0
   inputs: EDN1-homo_complex_nucleus (csa43) (activates)
   PMID 16713569
   PMID:16713569